# GSPT2
Organism: Homo sapiens

Complexes listed under this subunit:
1. Phosphatidylinositol 4-kinase complex: PI4KA, TTC7B, GSPT2, HYCC1 [CORUM; PMID 26571211]
2. ERF1-ERF3 translation release factor complex, GSPT2 variant: ETF1, GSPT2 [ComplexPortal, hu.MAP2, hu.MAP3; PMID 19906736, 24335085, 14755292, 19417105]